D-Glycerate 2-phosphate = Phosphoenol-pyruvic acid + H2O ( Glycolysis and Gluconeogenesis )

Organism: Homo sapiens
Source: INOH (Pathway Commons 12) MI0022091

Steps:

Step 1: Lyase process
Equation: D-Glycerate 2-phosphate <=> Phosphoenol-pyruvic acid + H2O
Compartment: cell
Enzyme or catalyst: ENO3 | ENO2 | ENO1
Where:
  D-Glycerate 2-phosphate = 2-phospho-D-glyceric acid
Follows, from another pathway: D-Glycerate 2-phosphate = D-Glycerate 3-phosphate ( Glycolysis and Gluconeogenesis )

Participating genes (3): ENO1, ENO2, ENO3